# yhjJ

Organism: Escherichia coli K-12 MG1655
Source: RegulonDB 14.5
Location: 3680444-3681940, reverse strand
Promoter sequences: the transcription start is the capital letter

Genes in order:
1. bipP (b3527): proteolysis regulator BipP

Transcription units:
- bipP, from promoter yhjJp (sigma24), start -76 from bipP, sequence tgagttcaggtttatttcacttcttccgtgacattttcatgttcttgcggtctaacacgaAgtgtttttaacgtcatttag. Weak evidence.
